# SPP1
Type: protein
Organism: Homo sapiens
Identifier: P10451
Protein name: Osteopontin

Curated causal relations that act on it:
- MMP3 (Stromelysin-1) up-regulates the activity of SPP1 by cleavage.
  Evidence (PMID 25545242): In this study, we found a novel motif, LRSKSRSFQVSDEQY, in the C-terminal fragment of MMP-3/7-cleaved mouse OPN binds to α9β1 integrin. Importantly, this novel motif is involved in the development of anti-type II collagen antibody-induced arthritis (CAIA). This study provides the first in vitro and in vivo evidence that OPN cleavage by MMP-3/7 is an important regulatory mechanism for CAIA.
- MMP7 (Matrilysin) up-regulates the activity of SPP1 by cleavage.
  Evidence (PMID 25545242): In this study, we found a novel motif, LRSKSRSFQVSDEQY, in the C-terminal fragment of MMP-3/7-cleaved mouse OPN binds to α9β1 integrin. Importantly, this novel motif is involved in the development of anti-type II collagen antibody-induced arthritis (CAIA). This study provides the first in vitro and in vivo evidence that OPN cleavage by MMP-3/7 is an important regulatory mechanism for CAIA.
- CD44 (CD44 antigen) increases the expression of SPP1 by transcriptional regulation (indirect).
  Evidence (PMID 34418441; Homo sapiens, fibroblast, pancreatic ductal carcinoma cell): QRT-PCR data revealed that the CD44 KD in CAF-CM treated PC cells significantly decreased mRNA expression levels of CD44, OPN/SPP1, ALDH1A1, ALDH1A3, KLF4, BMI1, and SOX2
- DLX5 (Homeobox protein DLX-5) up-regulates the quantity of SPP1 by transcriptional regulation.
  Evidence (PMID 17335796; Gallus gallus): Dlx5 initiates a complete osteogenic differentiation in these early primary cells, by triggering Runx2, osteopontin, alkaline phosphatase, and other gene expression according to the sequential temporal sequence observed during skull osteogenesis "in vivo".
- ERG (Transcriptional regulator ERG) increases the expression of SPP1 by transcriptional regulation (indirect).
  Evidence (PMID 21669963; Homo sapiens): Using in vitro and in vivo molecular assays, we showed that ERG increases OPN expression and binds to an EBS (nt -115 to -118) in the OPN promoter.
- ETS2 (Protein C-ets-2) increases the expression of SPP1 by transcriptional regulation.
  Evidence (PMID 11175361; Mus musculus): We demonstrated that Ets2 is capable of binding to and transactivating the OPN promoter using gel shift and transient transfection assays
- RUNX2 (Runt-related transcription factor 2) up-regulates the quantity of SPP1 by transcriptional regulation.
  Evidence (PMID 16670084; Mus musculus, colorectal cancer cell line): Ets-1 and Runx2 are critical transcriptional regulators of OPN expression in CT26 colorectal cancer cells. Suppression of these transcription factors results in significant down-regulation of the OPN metastasis protein.
- RUNX2 (Runt-related transcription factor 2) increases the expression of SPP1 by transcriptional regulation (indirect).
  Evidence (PMID 11331591; Homo sapiens): In addition to osteocalcin, cbfa1 regulates expression of several other genes that are activated during osteoblast
- SMOC1 (SPARC-related modular calcium-binding protein 1) increases the expression of SPP1 by transcriptional regulation (indirect).
  Evidence (PMID 20359165; Homo sapiens): The expression of several osteoblast differentiation markers (ALP, COL1, OPN, ON, BSP and OC) was higher in SMOC1-overexpressing cells than in emptyvector-expressing cells
- ALPL (Alkaline phosphatase, tissue-nonspecific isozyme) down-regulates the activity of SPP1 by dephosphorylation.
  Evidence (PMID 23427088; Mus musculus): This result suggests that endogenous mouse TNAP dephosphorylates OPN in osteoblasts and that overexpressed human TNAP dephosphorylates OPN, compensating for the lack of endogenous TNAP in [Col1a1-Tnap +/− ;Alpl −/− ] cells.
- FAM20C (Extracellular serine/threonine protein kinase FAM20C) down-regulates the quantity of SPP1 by phosphorylation.
  Evidence (PMID 34433585; Homo sapiens): OPN phosphorylation by Fam20C decreased OPN secretion, and OPN neutralization reduced Fam20C-deficiency-induced osteoclast differentiation and bone metastasis.